Rcn1 (MGI:MGI:104559)
GO-CAM causal activity model. Organism: Mus musculus.

Annotated activities:
- Rcn1 acts causally upstream of or within camera-type eye development [PMID 19474196]
- Rcn1 acts causally upstream of or within in utero embryonic development [PMID 19474196]